Utility of a Telephone Triage Hotline in Response to the COVID-19 Pandemic: Longitudinal Observational Study
Utility of a Telephone Triage Hotline in Response to the COVID-19 Pandemic: Longitudinal Observational Study. Benjamin A Y Cher, et al. J Med Internet Res. 2021 Nov;23(11):e28105. PMC8562418, F1

Detailed workflow of the Michigan Medicine COVID-19 Hotline. Outline of triage algorithm, including initial input/questions (blue), endpoints (red), and an alternative pathway added on May 1, 2020 (orange). The numbers of callers routed through each pathway are shown at unique junctions in the algorithm. OHS: Occupational Health Services; PCP: primary care provider; RN: registered nurse.
